MNXR203804: reaction in the MetaNetX namespace

Reaction: 2 S-adenosyl-L-homocysteine + N(2)-dimethylguanosine(27) in tRNA(Tyr) = 2 S-adenosyl-L-methionine + guanosine(27) in tRNA(Tyr)
Not balanced or not checked.

The same reaction in each source database:
- Rhea 83895: guanosine(27) in tRNA(Tyr) + 2 S-adenosyl-L-methionine = N(2)-dimethylguanosine(27) in tRNA(Tyr) + 2 S-adenosyl-L-homocysteine + 2 H(+)
